EC 2.6.1.21: D-amino-acid transaminase (BRENDA) (part 1 of 2)
Reaction: D-alanine + 2-oxoglutarate = pyruvate + D-glutamate
Class: Transferases > Transferring nitrogenous groups > Transaminases
Synonyms: aminotransferase, D-alanine, AspFum, AspOry, AspTer, D-alanine aminotransferase, D-alanine transaminase, D-alanine:2-oxoglutarate aminotransferase, D-aspartate transaminase, D-aspartic aminotransferase, GibZea, MycVan, NeoFis, PenChr
BRENDA pathways: alanine metabolism
MetaCyc pathways: L-alanine degradation I; alanine racemization; anaerobic energy metabolism (invertebrates, cytosol); ansatrienin biosynthesis
KEGG pathways: Arginine and proline metabolism; Lysine degradation; Phenylalanine metabolism

Martinez-Carrion, M.; Jenkins, W.T. D-Alanine-D-glutamate transaminase. I. Purification and characterization (1965), J. Biol. Chem., 240, 3538-3546.
Organisms: Bacillus subtilis
Substrates and products: D-2-aminobutanoate + pyruvate <=> 2-oxobutanoate + D-alanine; D-alanine + 2-oxobutanoate <=> pyruvate + 2-aminobutanoate; D-alanine + 2-oxoglutarate <=> pyruvate + D-glutamate (D-alanine formation is favoured); D-aminobutanoate + 2-oxoglutarate -> oxobutanoate + D-glutamate; D-asparagine + 2-oxoglutarate -> 2-oxosuccinamate + D-glutamate; D-asparagine + pyruvate -> 2-oxosuccinamate + D-alanine; D-aspartate + 2-oxoglutarate -> 2-oxosuccinate + D-glutamate; D-aspartate + pyruvate -> 2-oxosuccinate + D-alanine; D-glutamate + 2-oxobutanoate -> 2-oxoglutarate + 2-aminobutanoate; D-glutamate + 2-oxoglutarate -> 2-oxoglutarate + D-glutamate; D-glutamate + pyruvate <=> 2-oxoglutarate + D-alanine; D-methionine + 2-oxoglutarate -> 4-methylsulfanyl-2-oxobutanoate + D-glutamate (weak activity); D-methionine + pyruvate -> 4-methylsulfanyl-2-oxobutanoate + L-alanine; D-norvaline + 2-oxoglutarate -> 2-oxopentanoate + D-glutamate; D-norvaline + pyruvate -> 2-oxopentanoate + D-alanine; D-ornithine + 2-oxoglutarate -> ? + D-glutamate (weak activity); D-ornithine + pyruvate -> ? + L-alanine; D-serine + 2-oxoglutarate -> 3-hydroxy-2-oxopropanoate + D-glutamate (weak activity)
Cofactors: pyridoxal 5'-phosphate (holoenzyme contains 1 mol of vitamin B6 per molecule of enzyme, 25-50% of maximal activity in the absence of pyridoxal 5-phosphate)
Activators (+): not activated by pyridoxamine; pyridoxamine phosphate
Specific activity: 90 µmol/min/mg
Molecular weight: 53000 Da (sedimentation equilibrium centrifugation)
pH optimum: 8.2-8.8
Storage: -10°C, 20 mM potassium phosphate, pH 7.0, 2 months, no loss of activity
Purification: protamine sulfate, ammonium sulfate, DEAE-Sephadex, hydroxylapatite

Martinez-Carrion, M.; Jenkins, W.T. D-Alanine-D-glutamate transaminase. II. Inhibitors and the mechanism of transamination of D-amino acids (1965), J. Biol. Chem., 240, 3547-3552.
Organisms: Bacillus subtilis
Substrates and products: D-alanine + pyruvate -> pyruvate + D-alanine
Inhibitors (-): aminooxyacetic acid (0.0001 mM, 50% inhibition); cysteine (inhibition of D- and L-transamination of D-alanine to 2-oxoglutarate); D-2-aminobutanoate (inhibition of D- and L-transamination of D-alanine to 2-oxoglutarate, weak); D-asparagine (inhibition of D- and L-transamination of D-alanine to alpha-ketoglutarate, weak); D-Aspartate (inhibition of D- and L-transamination of D-alanine to 2-oxoglutarate, weak); D-cysteine (0.1 mM, 60% inhibition); D-glutamate (competitive to D-alanine, noncompetitive to 2-oxoglutarate); D-methionine (inhibition of D- and L-transamination of D-alanine to 2-oxoglutarate, weak); D-oxamycin (0.000025 mM, 50% inhibition); D-serine (inhibition of D- and L-transamination of D-alanine to 2-oxoglutarate); DL-alpha-Methylserine (inhibition of D- and L-transamination of D-alanine to alpha-ketoglutarate, weak); hydroxylamine (0.1 mM, 91% inhibition); L-cysteine (2 mM, 49% inhibition); L-oxamycin (0.001 mM, 50% inhibition); L-serine (10 mM, 22% inhibition); Maleate (12 mM, 30% inhibition at pH 7.1, no inhibition at pH 8.3); not inhibited by malic acid, KCN, iodoacetic acid, p-chloromercuribenzoate and HgCl2; oxamycin (D-isomer by a factor of 40 more inhibitory than L-isomer); succinate (12 mM, 18% inhibition at pH 7.1, no inhibition at pH 8.3)
KM: 3.4 mM for 2-oxoglutarate (cosubstrate D-alanine)

Ogawa, T.; Fukuda, M. Occurrence of D-amino acid aminotransferase in pea seedlings (1973), Biochem. Biophys. Res. Commun., 52, 998-1002.
Organisms: Pisum sativum
Protein: var Alaska
Substrates and products: D-2-aminobutanoate + pyruvate -> 2-oxobutanoate + D-alanine; D-alanine + 2-oxoglutarate <=> pyruvate + D-glutamate; D-aminobutanoate + 2-oxoglutarate -> oxobutanoate + D-glutamate; D-aspartate + pyruvate -> 2-oxosuccinate + D-alanine; D-glutamate + pyruvate <=> 2-oxoglutarate + D-alanine; D-lysine + pyruvate -> ? + D-alanine (weak activity); D-methionine + 2-oxoglutarate -> 4-methylsulfanyl-2-oxobutanoate + D-glutamate (weak activity); D-methionine + pyruvate -> 4-methylsulfanyl-2-oxobutanoate + L-alanine; D-phenylalanine + 2-oxoglutarate -> phenylpyruvate + D-glutamate; D-phenylalanine + pyruvate -> phenylpyruvate + D-alanine (weak activity); D-tryptophan + 2-oxoglutarate -> 3-indole-2-oxopropanoate + D-glutamate; D-tryptophan + pyruvate -> 3-indole-2-oxopropanoate + D-alanine
Cofactors: pyridoxal 5'-phosphate (addition of pyridoxal phosphate to the final preparation slightly stimulates)
Inhibitors (-): D-cycloserine; hydroxylamine (1 mM, 74% inhibition); phenylhydrazine (1 mM; 30% inhibition)
KM: 2.7 mM for D-alanine (pH 8.3, 37°C); 4.9 mM for 2-oxoglutarate (pH 8.3, 37°C)
Specific activity: 0.088 µmol/min/mg
Source tissue: seedling
Molecular weight: 65000 Da (gel filtration)
pH optimum: 8.2-8.8 (with D-alanine and 2-oxoglutarate)
Temperature optimum: 37 °C (assay at)
Purification: ammonium sulfate, DEAE-Sephadex, partial purification

Soper, T.S.; Jones, W.M.; Lerner, B.; Trop, M.; Manning, J.M. Inactivation of bacterial D-amino acid transaminase by beta-chloro-D-alanine (1977), J. Biol. Chem., 252, 3170-3175.
Organisms: Lysinibacillus sphaericus
Substrates and products: beta-chloro-D-alanine -> pyruvate + ammonia + Cl- (loss in enzyme activity during beta-elimination)
Inhibitors (-): beta-Chloro-D-alanine (catalyzes alpha,beta elimination to yield pyruvate, chloride and ammonia, loss of activity during beta-elimination in presence of D-alanine and 2-oxoglutarate, a potent competitive inhibitor vs. D-alanine)
Ki: 0.01 mM for beta-Chloro-D-alanine
KM: 4.2 mM for D-alanine
Subunits: dimer (2 * 30000, SDS-PAGE)
Molecular weight: 30000 Da (2 * 30000, SDS-PAGE)
Temperature optimum: 37 °C (assay at)

Soper, T.S.; Manning, J.M.; Marcotte, P.A.; Walsh, C.T. Inactivation of bacterial D-amino acid transaminases by the olefinic amino acid D-vinylglycine (1977), J. Biol. Chem., 252, 1571-1575.
Organisms: Bacillus subtilis, Lysinibacillus sphaericus
Cofactors: pyridoxal 5'-phosphate (a pyridoxal phosphate protein) [Bacillus subtilis, Lysinibacillus sphaericus]
Inhibitors (-): 2-Amino-3-butenoate (D-alanine in a 10fold excess over vinylglycin affords a 70% protection against inactivation; i.e. vinylglycine, little if any inactivation in absence of 2-oxoglutarate as cosubstrate, in presence of 2-oxoglutarate pseudo-first order kinetics inactivation, inactivation mechanism) [Bacillus subtilis]; 2-Amino-3-butenoate (i.e. vinylglycine, little if any inactivation in absence of 2-oxoglutarate as cosubstrate, in presence of 2-oxoglutarate pseudo-first order kinetics inactivation, inactivation mechanism) [Lysinibacillus sphaericus]

Gosling, J.P.; Fottrell, P.F. The partial purification and some properties of D-alanine aminotransferase from Rhizobium japonicum (1973), Biochem. Soc. Trans., 1, 252-254.
Organisms: Bradyrhizobium japonicum
Reaction and mechanism: D-alanine + 2-oxoglutarate = pyruvate + D-glutamate (ping pong mechanism)
Natural substrates and products: D-alanine + 2-oxoglutarate -> pyruvate + D-glutamate (function of the enzyme is probably the provision of D-amino acids for cell-wall synthesis)
Substrates and products: D-alanine + 2-oxoglutarate <=> pyruvate + D-glutamate; D-glutamate + 2-oxoglutarate -> 2-oxoglutarate + D-glutamate
Inhibitors (-): p-chloromercuribenzoate (4 mM, 36% inhibition, D-alanine and pyridoxal 5'-phosphate protect to some extent)
KM: 0.06 mM for 2-oxoglutarate (pH 7.9, 30°C); 2.4 mM for D-alanine (pH 7.9, 30°C)
Molecular weight: 60000 Da (gel filtration)
pH optimum: 7.8-7.9
Temperature optimum: 30 °C (assay at)
Purification: DEAE-cellulose, Sephadex G-200, partial purification

Yonaha, K.; Misono, H.; Yamamoto, T.; Soda, K. D-amino acid aminotransferase of Bacillus sphaericus. Enzymologic and spectrometric properties (1975), J. Biol. Chem., 250, 6983-6989.
Organisms: Lysinibacillus sphaericus
Substrates and products: D-2-aminobutanoate + pyruvate -> 2-oxobutanoate + D-alanine; D-alanine + 2-oxoglutarate <=> pyruvate + D-glutamate; D-aminobutanoate + 2-oxoglutarate -> oxobutanoate + D-glutamate (97% of the activity with D-alanine); D-arginine + 2-oxoglutarate -> ? + D-glutamate (6% of the activity with D-alanine); D-asparagine + 2-oxoglutarate -> 2-oxosuccinamate + D-glutamate (31% of the activity with D-alanine); D-asparagine + pyruvate -> 2-oxosuccinamate + D-alanine; D-aspartate + 2-oxoglutarate -> 2-oxosuccinate + D-glutamate (30% of the activity with D-alanine); D-aspartate + pyruvate -> 2-oxosuccinate + D-alanine; D-ethionine + 2-oxoglutarate -> 4-ethylsulfanyl-2-oxobutanoate + D-glutamate (76% of the activity with D-alanine); D-glutamate + 2-oxobutanoate -> 2-oxoglutarate + 2-aminobutanoate; D-glutamate + pyruvate <=> 2-oxoglutarate + D-alanine; D-glutamine + 2-oxoglutarate -> 4-carbamoyl-2-oxobutanoate + D-glutamate (52% of the activity with D-alanine); D-histidine + 2-oxoglutarate -> 3-(1H-imidazol-4-yl)-2-oxopropanoate + L-glutamate (6% of the activity with D-alanine); D-leucine + 2-oxoglutarate -> 4-methyl-2-oxopentanoate + D-glutamate (8% of the activity with D-alanine); D-lysine + pyruvate -> ? + D-alanine (weak activity); D-methionine + 2-oxoglutarate -> 4-methylsulfanyl-2-oxobutanoate + D-glutamate (61% of the activity with D-alanine); D-methionine + pyruvate -> 4-methylsulfanyl-2-oxobutanoate + L-alanine; D-norleucine + 2-oxoglutarate -> 2-oxopentanoate + D-glutamate (46% of the activity with D-alanine); D-norvaline + 2-oxoglutarate -> 2-oxopentanoate + D-glutamate (83% of the activity with D-alanine); D-norvaline + pyruvate -> 2-oxopentanoate + D-alanine; D-ornithine + 2-oxoglutarate -> ? + D-glutamate (16% of activity with D-alanine); D-ornithine + pyruvate -> ? + L-alanine; D-phenylalanine + 2-oxoglutarate -> phenylpyruvate + D-glutamate (32% of the activity with D-alanine); D-phenylalanine + pyruvate -> phenylpyruvate + D-alanine; D-theanine + 2-oxoglutarate -> ? + D-glutamate (40% of the activity with D-alanine); D-tryptophan + 2-oxoglutarate -> 3-indole-2-oxopropanoate + D-glutamate (4% of the activity with D-alanine); D-tryptophan + pyruvate -> 3-indole-2-oxopropanoate + D-alanine (weak activity)
Cofactors: pyridoxal 5'-phosphate (a pyridoxal phosphate protein); pyridoxal 5'-phosphate (2 mol of pyridoxal 5'-phosphate per mol of enzyme)
Inhibitors (-): 3-Methyl-2-benzothiazolone hydrazone hydrochloride; Aminoxyacetate (0.01 mM, 90% inhibition); beta-Chloro-D-alanine (0.025, 56% inhibition); D-cycloserine; D-penicillamine (1 mM, 73% inhibition); HgCl2 (0.1 mM, complete inhibition); hydroxylamine (0.01 mM, 61% inhibition); L-Penicillamine (1 mM, 28% inhibition); N-ethylmaleimide (1 mM, 50% inhibition); phenylhydrazine (2 mM, 85% inhibition)
Ki: 0.000011 mM for D-cycloserine (pH 8.0, 37°C); 0.00225 mM for beta-Chloro-D-alanine (pH 8.0, 37°C); 0.057 mM for D-penicillamine (pH 8.0, 37°C); 0.8 mM for L-Penicillamine (pH 8.0, 37°C)
KM: 1.3 mM for D-alanine (pH 8.0, 37°C, cosubstrate 2-oxobutanoate); 3.4 mM for 2-oxoglutarate (pH 8.0, 37°C, cosubstrate D-alanine); 4.2 mM for D-alanine (pH 8.0, 37°C, cosubstrate 2-oxoglutarate); 14 mM for 2-oxobutanoate (cosubstrate D-alanine)
Subunits: dimer
Molecular weight: 58000 Da (sedimentation equilibrium centrifugation); 60000 Da (gel filtration)
Temperature optimum: 37 °C (assay at)

Kishimoto, K.; Yoshimura, T.; Esaki, N.; Sugio, S.; Manning, J.M.; Soda, K. Role of leucine 201 of thermostable D-amino acid aminotransferase from a thermophile, Bacillus sp. YM-1 (1995), J. Biochem., 117, 691-696.
Organisms: Bacillus sp. (in: Bacteria), Bacillus sp. (in: Bacteria) YM-1
Protein: YM-1, thermophile [Bacillus sp. (in: Bacteria), Bacillus sp. (in: Bacteria) YM-1]
Substrates and products: D-alanine + 2-oxoglutarate <=> pyruvate + D-glutamate [Bacillus sp. (in: Bacteria), Bacillus sp. (in: Bacteria) YM-1]
Cofactors: pyridoxal 5'-phosphate (wild-type, L201A and L201W mutant enzyme: 0.89, 0.78 and 0.56 mol per mol of subunit, respectively) [Bacillus sp. (in: Bacteria)]
Inhibitors (-): L201A and L201W mutant enzymes lose their activity by incubation with D-alanine with biphasic kinetics [Bacillus sp. (in: Bacteria)]
KM: 0.63 mM for 2-oxoglutarate (pH 8.0, 37°C, wild-type enzyme) [Bacillus sp. (in: Bacteria)]; 0.67 mM for 2-oxoglutarate (pH 8.0, 37°C, L201W mutant enzyme) [Bacillus sp. (in: Bacteria)]; 1.2 mM for D-alanine (pH 8.0, 37°C, L201W mutant enzyme) [Bacillus sp. (in: Bacteria)]; 1.5 mM for D-alanine (pH 8.0, 37°C, L201A mutant enzyme) [Bacillus sp. (in: Bacteria)]; 4.8 mM for 2-oxoglutarate (pH 8.0, 37°C, L201A mutant enzyme) [Bacillus sp. (in: Bacteria)]; 20 mM for D-alanine (pH 8.0, 37°C, wild-type enzyme) [Bacillus sp. (in: Bacteria)]
kcat: 0.12 s-1 for D-alanine (pH 8.0, 37°C, L201W mutant enzyme) [Bacillus sp. (in: Bacteria)]; 5.7 s-1 for D-alanine (pH 8.0, 37°C, L201A mutant enzyme) [Bacillus sp. (in: Bacteria)]; 280 s-1 for D-alanine (pH 8.0, 37°C, wild-type enzyme) [Bacillus sp. (in: Bacteria)]
Variants: L201A (2% of wild-type kcat) [Bacillus sp. (in: Bacteria)]; L201W (0.043% of wild-type kcat) [Bacillus sp. (in: Bacteria)]
Cloning: expression of wild-type, L201A and L201W mutant enzymes in Escherichia coli [Bacillus sp. (in: Bacteria)]
Purification: wild-type, L201A and L201W mutant enzyme, DEAE-toyopearl [Bacillus sp. (in: Bacteria)]

Sugio, S.; Petsko, G.A.; Manning, J.M.; Soda, K.; Ringe, D. Crystal structure of a D-amino acid aminotransferase: how the protein controls stereoselectivity (1995), Biochemistry, 34, 9661-9669.
Organisms: Bacillus sp. (in: Bacteria), Lysinibacillus sphaericus
Subunits: dimer [Lysinibacillus sphaericus]; dimer (2 * 32500) [Bacillus sp. (in: Bacteria)]
Molecular weight: 32500 Da (2 * 32500) [Bacillus sp. (in: Bacteria)]
Crystal structure: crystallized from solutions containing 0.05 mM pyridoxal 5'-phosphate, 1-2% dioxane, 5 mM sodium azide, 18-22% poly(ethylene glycol) 4000, and 25 mM 2-(N-morpholino)ethanesulfonic acid, pH 5.5-6.5 by the hanging drop method, 1.94 A resolution [Bacillus sp. (in: Bacteria)]

Ro, H.S.; Hong, S.P.; Seo, H.J.; Yoshimura, T.; Esaki, N.; Soda, K.; Kim, H.S.; Sung, M.H. Site-directed mutagenesis of the amino acid residues in beta-strand III [Val30-Val36] of D-amino acid aminotransferase of Bacillus sp. YM-1 (1996), FEBS Lett., 398, 141-145.
Organisms: Bacillus sp. (in: Bacteria)
Substrates and products: D-alanine + 2-oxoisovalerate -> pyruvate + D-valine
KM: 1.2 mM for D-alanine (pH 8.5, 50°C, E32D mtant enzyme); 1.4 mM for 2-oxoglutarate (pH 8.5, 50°C, E32Q mutant enzyme); 1.8 mM for 2-oxoglutarate (pH 8.5, 50°C, E32A mutant enzyme); 2.1 mM for D-alanine (pH 8.5, 50°C, wild-type and E32Q mutant enzyme); 2.1 mM for 2-oxoglutarate (pH 8.5, 50°C, E32D mutant enzyme); 2.4 mM for 2-oxoglutarate (pH 8.5, 50°C, Y33A mutant enzyme); 2.5 mM for 2-oxoglutarate (pH 8.5, 50°C, wild-type enzyme); 10.1 mM for 2-oxoglutarate (pH 8.5, 50°C, Y31A mutant enzyme); 15.5 mM for 2-oxoisovalerate (pH 8.5, 50°C, V33A mutant enzyme); 28 mM for 2-oxoisovalerate (pH 8.5, 50°C, wild-type enzyme); 32.2 mM for 2-oxoisovalerate (pH 8.5, 50°C, K35A mutant enzyme); 35.6 mM for 2-oxoglutarate (pH 8.5, 50°C, K35A mutant enzyme)
kcat: 0.5 s-1 for D-alanine (pH 8.5, 50°C, Y31A mutant enzyme); 1.3 s-1 for D-alanine (pH 8.5, 50°C, E32A mutant enzyme); 13.4 s-1 for D-alanine (pH 8.5, 50°C, E32Q mutant enzyme); 84.3 s-1 for D-alanine (pH 8.5, 50°C, K35A mutant enzyme); 85.6 s-1 for D-alanine (pH 8.5, 50°C, E32D mutant enzyme); 131 s-1 for D-alanine (pH 8.5, 50°C, wild-type enzyme); 145 s-1 for D-alanine (pH 8.5, 50°C, V33A mutant enzyme)
Variants: E32A (1% of wild-type activity); E32D (65% of wild-type activity); E32Q (10% of wild-type activity); K33A (64% of wild-type activity); V33A (110% of wild-type activity); Y31A (0.4% of wild-type activity)
Purification: recombinant wild-type and mutant enzymes, Resource Q, phenyl-superose

Fuchikami, Y.; Yoshimura, T.; Gutierrez, A.; Soda, K.; Esaki, N. Construction and properties of a fragmentary D-amino acid aminotransferase (1998), J. Biochem., 124, 905-910.
Organisms: Bacillus sp. (in: Bacteria)
Substrates and products: D-alanine + 2-oxoglutarate -> pyruvate + D-glutamate (very low activity with: D-histidine, D-phenylalanine, D-arginine and D-lysine, amino acceptors 2-oxoglutarate and pyruvate); D-asparagine + 2-oxoglutarate -> 2-oxosuccinamate + D-glutamate (38% of activity with D-alanine); D-asparagine + pyruvate -> 2-oxosuccinamate + D-alanine; D-glutamate + 2-oxoglutarate -> 2-oxoglutarate + D-glutamate; D-glutamate + pyruvate <=> 2-oxoglutarate + D-alanine; D-glutamine + 2-oxoglutarate -> 4-carbamoyl-2-oxobutanoate + D-glutamate (25% of activity with d-alanine); D-glutamine + pyruvate -> 4-carbamoyl-2-oxobutanoate + D-alanine; D-methionine + 2-oxoglutarate -> 4-methylsulfanyl-2-oxobutanoate + D-glutamate (30% of activity with d-alanine); D-methionine + pyruvate -> 4-methylsulfanyl-2-oxobutanoate + L-alanine; D-norleucine + 2-oxoglutarate -> 2-oxopentanoate + D-glutamate (7% of activity with D-alanine); D-norleucine + pyruvate -> 2-oxopentanoate + D-alanine; D-ornithine + 2-oxoglutarate -> ? + D-glutamate (65 of activity with D-alanine); D-ornithine + pyruvate -> ? + L-alanine; D-serine + 2-oxoglutarate -> 3-hydroxy-2-oxopropanoate + D-glutamate (8% of activity with d-alanine); D-serine + pyruvate -> 3-hydroxy-2-oxopropanoate + D-alanine; D-valine + 2-oxoglutarate -> 2-oxoisovalerate + D-glutamate (5% of activity with D-alanine); D-valine + pyruvate -> 2-oxoisovalerate + D-alanine
KM: 1.8 mM for D-alanine (pH 8.5, 50°C); 2 mM for 2-oxoglutarate (pH 8.5, 50°C)
kcat: 260 s-1 for 2-oxoglutarate (pH 8.5, 50°C); 340 s-1 for D-alanine (pH 8.5, 50°C)
Thermal stability: 50 °C (no loss of activity after 55 min)

Gutierrez, A.; Yoshimura, T.; Fuchikami, Y.; Soda, K.; Esaki, N. A mutant D-amino acid aminotransferase with broad substrate specificity: construction by replacement of the interdomain loop Pro119-Arg120-Pro121 by Gly-Gly-Gly (1998), Protein Eng., 11, 53-58.
Organisms: Bacillus sp. (in: Bacteria)
Variants: P119G/R120G/P121G (higher activity than wild-type with both pyruvate and 2-oxoglutarate as amino acceptors and a variety of D-amino acids except for D-alanine and D-aspartate, reduced thermostability)
Thermal stability: 50 °C (no loss of activity after 1.5 h)

Sugio, S.; Kashima, A.; Kishimoto, K.; Peisach, D.; Petsko, G.A.; Ringe, D.; Yoshimura, T.; Esaki, N. Crystal structures of L201A mutant of D-amino acid aminotransferase at 2.0 A resolution: implication of the structural role of Leu201 in transamination (1998), Protein Eng., 11, 613-619.
Organisms: Bacillus sp. (in: Bacteria)
Variants: L201A
Crystal structure: pyridoxal 5'-phosphate and pyridoxamine 5'-phosphate form of L201A mutant enzyme, crystallization from solutions containing 100 mM Tris-HCl, pH 8.5-9.9, 29-33% polyethylenglycol 3350, 300-700 mM sodium acetate, and 5 mM sodium azide by the hanging drop method, crystal structures at 2.0 A resolution

Peisach, D.; Chipman, D.M.; Van Ophem, P.W.; Manning, J.M.; Ringe, D. Crystallographic study of steps along the reaction pathway of D-amino acid aminotransferase (1998), Biochemistry, 37, 4958-4967.
Organisms: Bacillus sp. (in: Bacteria)
Protein: dat (P19938)
Crystal structure: pyridoxal 5'-phosphate form: hanging drop method, 25% polyethylene glycol 4000, 200 mM ammonium sulfate, 100 mM sodium acetate, pH 4.6 and 1 mM 2-oxoglutarate, single yellow crystals after 2 weeks, enzyme complexed with N-(5'-phosphopyridoxyl)-D-alanine: hanging drop method, 26-28% polyethylene glycol 4000, 300 mM sodium acetate, 100 mM Tris-chloride, pH 8.5, crystal structure at 2.4 and 1.9 A resolution, respectively

Gutierrez, A.; Yoshimura, T.; Fuchikami, Y.; Esaki, N. Modulation of activity and substrate specificity by modifying the backbone length of the distant interdomain loop of D-amino acid aminotransferase (2000), Eur. J. Biochem., 267, 7218-7223.
Organisms: Bacillus sp. (in: Bacteria)
Variants: replacement of the loop core P119-R120-P121 with glycine chains of different lengths: 1, 3, or 5 glycines, mutant forms are much more active than the wild type enzyme in the overall reactions with various amino acids and pyruvate

Ro, H.S. Effects of salts on the conformation and catalytic properties of D-amino acid aminotransferase (2002), J. Biochem. Mol. Biol., 35, 306-312.
Organisms: Bacillus sp. (in: Bacteria)
Reaction and mechanism: D-alanine + 2-oxoglutarate = pyruvate + D-glutamate (proposed reaction mechanism)
Inhibitors (-): CaCl2 (45 mM, 50% inhibition); KCl (80 mM, 50% inhibition); Na2SO4 (40 mM, 50% inhibition); NaCl (75 mM, 50% inhibition); NH4Cl (80 mM, 50% inhibition); Tris-HCl (100 mM, 50% inhibition)

Schätzle, S.; Steffen-Munsberg, F.; Thontowi, A.; Höhne, M.; Robins, K.; Bornscheuer, U. Enzymatic asymmetric synthesis of enantiomerically pure aliphatic, aromatic and arylaliphatic amines with (R)-selective amine transaminases (2011), Adv. Synth. Catal., 353, 2439-2445.
Organisms: Aspergillus fischeri, Aspergillus fumigatus, Aspergillus oryzae, Aspergillus terreus, Fusarium graminearum, Mycolicibacterium vanbaalenii, Penicillium chrysogenum
Substrates and products: 1-(4-nitrophenyl)ethanone + D-alanine -> (1R)-1-(4-nitrophenyl)ethanamine + pyruvate (asymmetric synthesis, conversion: 1%) [Penicillium chrysogenum]; 1-(4-nitrophenyl)ethanone + D-alanine -> (1R)-1-(4-nitrophenyl)ethanamine + pyruvate (asymmetric synthesis, conversion: 17%, enantiomeric excess: 99%) [Aspergillus terreus]; 1-(4-nitrophenyl)ethanone + D-alanine -> (1R)-1-(4-nitrophenyl)ethanamine + pyruvate (asymmetric synthesis, conversion: 3%, enantiomeric excess: 99%) [Fusarium graminearum]; 1-(4-nitrophenyl)ethanone + D-alanine -> (1R)-1-(4-nitrophenyl)ethanamine + pyruvate (asymmetric synthesis, conversion: 6%, enantiomeric excess: 99%) [Mycolicibacterium vanbaalenii]; 1-(4-nitrophenyl)ethanone + D-alanine -> (1R)-1-(4-nitrophenyl)ethanamine + pyruvate (asymmetric synthesis, conversion: 68%, enantiomeric excess: 99%) [Aspergillus fumigatus]; 1-(4-nitrophenyl)ethanone + D-alanine -> (1R)-1-(4-nitrophenyl)ethanamine + pyruvate (asymmetric synthesis, conversion: 74%, enantiomeric excess: 99%) [Aspergillus fischeri]; 1-(4-nitrophenyl)ethanone + D-alanine -> (1R)-1-(4-nitrophenyl)ethanamine + pyruvate (asymmetric synthesis, conversion: 8%, enantiomeric excess: 99%) [Aspergillus oryzae]; 1-cyclohexylethanone + D-alanine -> (1R)-1-cyclohexylethanamine + pyruvate (asymmetric synthesis, conversion: 1%) [Penicillium chrysogenum]; 1-cyclohexylethanone + D-alanine -> (1R)-1-cyclohexylethanamine + pyruvate (asymmetric synthesis, conversion: 16%, enantiomeric excess: 99%) [Fusarium graminearum]; 1-cyclohexylethanone + D-alanine -> (1R)-1-cyclohexylethanamine + pyruvate (asymmetric synthesis, conversion: 30%, enantiomeric excess: 99%) [Aspergillus terreus]; 1-cyclohexylethanone + D-alanine -> (1R)-1-cyclohexylethanamine + pyruvate (asymmetric synthesis, conversion: 53%, enantiomeric excess: 99%) [Aspergillus oryzae]; 1-cyclohexylethanone + D-alanine -> (1R)-1-cyclohexylethanamine + pyruvate (asymmetric synthesis, conversion: 56%, enantiomeric excess: 99%) [Mycolicibacterium vanbaalenii]; 1-cyclohexylethanone + D-alanine -> (1R)-1-cyclohexylethanamine + pyruvate (asymmetric synthesis, conversion: 59%, enantiomeric excess: 99%) [Aspergillus fischeri]; 1-cyclohexylethanone + D-alanine -> (1R)-1-cyclohexylethanamine + pyruvate (asymmetric synthesis, conversion: 93%, enantiomeric excess: 99%) [Aspergillus fumigatus]; 1-phenylethanone + D-alanine -> (1R)-1-phenylethanamine + pyruvate (asymmetric synthesis, conversion: 1%) [Penicillium chrysogenum]; 1-phenylethanone + D-alanine -> (1R)-1-phenylethanamine + pyruvate (asymmetric synthesis, conversion: 3%, enantiomeric excess: 99%) [Aspergillus terreus]; 1-phenylethanone + D-alanine -> (1R)-1-phenylethanamine + pyruvate (asymmetric synthesis, conversion: 39%, enantiomeric excess: 99%) [Aspergillus oryzae]; 1-phenylethanone + D-alanine -> (1R)-1-phenylethanamine + pyruvate (asymmetric synthesis, conversion: 4%, enantiomeric excess: 99%) [Fusarium graminearum]; 1-phenylethanone + D-alanine -> (1R)-1-phenylethanamine + pyruvate (asymmetric synthesis, conversion: 42%, enantiomeric excess: 99%) [Mycolicibacterium vanbaalenii]; 1-phenylethanone + D-alanine -> (1R)-1-phenylethanamine + pyruvate (asymmetric synthesis, conversion: 87%, enantiomeric excess: 99%) [Aspergillus fischeri]; 1-phenylethanone + D-alanine -> (1R)-1-phenylethanamine + pyruvate (asymmetric synthesis, conversion: 99%, enantiomeric excess: 99%) [Aspergillus fumigatus]; 4-(3-hydroxy-4-methoxyphenyl)butan-2-one + D-alanine -> 5-[(3R)-3-aminobutyl]-2-methoxyphenol + pyruvate (asymmetric synthesis, conversion: 1%) [Penicillium chrysogenum]; 4-(3-hydroxy-4-methoxyphenyl)butan-2-one + D-alanine -> 5-[(3R)-3-aminobutyl]-2-methoxyphenol + pyruvate (asymmetric synthesis, conversion: 6%, enantiomeric excess: 99%) [Fusarium graminearum]; 4-(3-hydroxy-4-methoxyphenyl)butan-2-one + D-alanine -> 5-[(3R)-3-aminobutyl]-2-methoxyphenol + pyruvate (asymmetric synthesis, conversion: 77%, enantiomeric excess: 99%) [Aspergillus terreus]
Substrates and products: 4-(3-hydroxy-4-methoxyphenyl)butan-2-one + D-alanine -> 5-[(3R)-3-aminobutyl]-2-methoxyphenol + pyruvate (asymmetric synthesis, conversion: 85%, enantiomeric excess: 99%) [Mycolicibacterium vanbaalenii]; 4-(3-hydroxy-4-methoxyphenyl)butan-2-one + D-alanine -> 5-[(3R)-3-aminobutyl]-2-methoxyphenol + pyruvate (asymmetric synthesis, conversion: 94%, enantiomeric excess: 99%) [Aspergillus fumigatus]; 4-(3-hydroxy-4-methoxyphenyl)butan-2-one + D-alanine -> 5-[(3R)-3-aminobutyl]-2-methoxyphenol + pyruvate (asymmetric synthesis, conversion: 98%, enantiomeric excess: 99%) [Aspergillus oryzae]; 4-(3-hydroxy-4-methoxyphenyl)butan-2-one + D-alanine -> 5-[(3R)-3-aminobutyl]-2-methoxyphenol + pyruvate (asymmetric synthesis, conversion: 99%, enantiomeric excess: 99%) [Aspergillus fischeri]; 4-(4-hydroxyphenyl)butan-2-one + D-alanine -> 4-[(3R)-3-aminobutyl]phenol + pyruvate (asymmetric synthesis, conversion: 1%) [Penicillium chrysogenum]; 4-(4-hydroxyphenyl)butan-2-one + D-alanine -> 4-[(3R)-3-aminobutyl]phenol + pyruvate (asymmetric synthesis, conversion: 5%, enantiomeric excess: 99%) [Fusarium graminearum]; 4-(4-hydroxyphenyl)butan-2-one + D-alanine -> 4-[(3R)-3-aminobutyl]phenol + pyruvate (asymmetric synthesis, conversion: 71%, enantiomeric excess: 99%) [Mycolicibacterium vanbaalenii]; 4-(4-hydroxyphenyl)butan-2-one + D-alanine -> 4-[(3R)-3-aminobutyl]phenol + pyruvate (asymmetric synthesis, conversion: 83%, enantiomeric excess: 99%) [Aspergillus terreus]; 4-(4-hydroxyphenyl)butan-2-one + D-alanine -> 4-[(3R)-3-aminobutyl]phenol + pyruvate (asymmetric synthesis, conversion: 99%, enantiomeric excess: 99%) [Aspergillus fischeri, Aspergillus oryzae, Aspergillus fumigatus]; 4-(4-methoxyphenyl)butan-2-one + D-alanine -> (2R)-2-amino-4-(4-methoxyphenyl)butane + pyruvate (asymmetric synthesis, conversion: 1%) [Penicillium chrysogenum]; 4-(4-methoxyphenyl)butan-2-one + D-alanine -> (2R)-2-amino-4-(4-methoxyphenyl)butane + pyruvate (asymmetric synthesis, conversion: 20%, enantiomeric excess: 99%) [Aspergillus terreus]; 4-(4-methoxyphenyl)butan-2-one + D-alanine -> (2R)-2-amino-4-(4-methoxyphenyl)butane + pyruvate (asymmetric synthesis, conversion: 7%, enantiomeric excess: 99%) [Fusarium graminearum]; 4-(4-methoxyphenyl)butan-2-one + D-alanine -> (2R)-2-amino-4-(4-methoxyphenyl)butane + pyruvate (asymmetric synthesis, conversion: 72%, enantiomeric excess: 99%) [Mycolicibacterium vanbaalenii]; 4-(4-methoxyphenyl)butan-2-one + D-alanine -> (2R)-2-amino-4-(4-methoxyphenyl)butane + pyruvate (asymmetric synthesis, conversion: 92%, enantiomeric excess: 99%) [Aspergillus fischeri]; 4-(4-methoxyphenyl)butan-2-one + D-alanine -> (2R)-2-amino-4-(4-methoxyphenyl)butane + pyruvate (asymmetric synthesis, conversion: 99%, enantiomeric excess: 99%) [Aspergillus oryzae, Aspergillus fumigatus]; 4-methylpentan-2-one + D-alanine -> (2R)-2-amino-4-methylpentane + pyruvate (asymmetric synthesis, conversion: 32%, enantiomeric excess: 99%) [Fusarium graminearum]; 4-methylpentan-2-one + D-alanine -> (2R)-2-amino-4-methylpentane + pyruvate (asymmetric synthesis, conversion: 64%, enantiomeric excess: 99%) [Aspergillus terreus]; 4-methylpentan-2-one + D-alanine -> (2R)-2-amino-4-methylpentane + pyruvate (asymmetric synthesis, conversion: 68%, enantiomeric excess: 99%) [Mycolicibacterium vanbaalenii]; 4-methylpentan-2-one + D-alanine -> (2R)-2-amino-4-methylpentane + pyruvate (asymmetric synthesis, conversion: 79%, enantiomeric excess: 99%) [Aspergillus oryzae]; 4-methylpentan-2-one + D-alanine -> (2R)-2-amino-4-methylpentane + pyruvate (asymmetric synthesis, conversion: 9%, enantiomeric excess: 99%) [Penicillium chrysogenum]; 4-methylpentan-2-one + D-alanine -> (2R)-2-amino-4-methylpentane + pyruvate (asymmetric synthesis, conversion: 99%, enantiomeric excess: 99%) [Aspergillus fischeri, Aspergillus fumigatus]; 4-phenylbutan-2-one + D-alanine -> (2R)-2-amino-4-phenylbutane + pyruvate (asymmetric synthesis, conversion: 1%) [Penicillium chrysogenum]; 4-phenylbutan-2-one + D-alanine -> (2R)-2-amino-4-phenylbutane + pyruvate (asymmetric synthesis, conversion: 32%, enantiomeric excess: 99%) [Aspergillus terreus]
Substrates and products: 4-phenylbutan-2-one + D-alanine -> (2R)-2-amino-4-phenylbutane + pyruvate (asymmetric synthesis, conversion: 89%, enantiomeric excess: 99%) [Mycolicibacterium vanbaalenii]; 4-phenylbutan-2-one + D-alanine -> (2R)-2-amino-4-phenylbutane + pyruvate (asymmetric synthesis, conversion: 9%, enantiomeric excess: 99%) [Fusarium graminearum]; 4-phenylbutan-2-one + D-alanine -> (2R)-2-amino-4-phenylbutane + pyruvate (asymmetric synthesis, conversion: 92%, enantiomeric excess: 99%) [Aspergillus oryzae]; 4-phenylbutan-2-one + D-alanine -> (2R)-2-amino-4-phenylbutane + pyruvate (asymmetric synthesis, conversion: 99%, enantiomeric excess: 99%) [Aspergillus fischeri, Aspergillus fumigatus]; heptan-2-one + D-alanine -> (2R)-2-aminoheptane + pyruvate (asymmetric synthesis, conversion: 15%, enantiomeric excess: 99%) [Penicillium chrysogenum]; heptan-2-one + D-alanine -> (2R)-2-aminoheptane + pyruvate (asymmetric synthesis, conversion: 43%, enantiomeric excess: 99%) [Fusarium graminearum]; heptan-2-one + D-alanine -> (2R)-2-aminoheptane + pyruvate (asymmetric synthesis, conversion: 69%, enantiomeric excess: 99%) [Mycolicibacterium vanbaalenii]; heptan-2-one + D-alanine -> (2R)-2-aminoheptane + pyruvate (asymmetric synthesis, conversion: 99%, enantiomeric excess: 99%) [Aspergillus fischeri, Aspergillus oryzae, Aspergillus terreus, Aspergillus fumigatus]; hexan-2-one + D-alanine -> (2R)-2-aminohexane + pyruvate (asymmetric synthesis, conversion: 1%) [Penicillium chrysogenum]; hexan-2-one + D-alanine -> (2R)-2-aminohexane + pyruvate (asymmetric synthesis, conversion: 14%, enantiomeric excess: 99%) [Fusarium graminearum]; hexan-2-one + D-alanine -> (2R)-2-aminohexane + pyruvate (asymmetric synthesis, conversion: 88%, enantiomeric excess: 99%) [Mycolicibacterium vanbaalenii]; hexan-2-one + D-alanine -> (2R)-2-aminohexane + pyruvate (asymmetric synthesis, conversion: 99%, enantiomeric excess: 99%) [Aspergillus fischeri, Aspergillus oryzae, Aspergillus terreus, Aspergillus fumigatus]; nonan-2-one + D-alanine -> (2R)-2-aminononane + pyruvate (asymmetric synthesis, conversion: 12%, enantiomeric excess: 99%) [Penicillium chrysogenum]; nonan-2-one + D-alanine -> (2R)-2-aminononane + pyruvate (asymmetric synthesis, conversion: 23%, enantiomeric excess: 99%) [Fusarium graminearum]; nonan-2-one + D-alanine -> (2R)-2-aminononane + pyruvate (asymmetric synthesis, conversion: 65%, enantiomeric excess: 99%) [Mycolicibacterium vanbaalenii]; nonan-2-one + D-alanine -> (2R)-2-aminononane + pyruvate (asymmetric synthesis, conversion: 77%, enantiomeric excess: 99%) [Aspergillus oryzae]; nonan-2-one + D-alanine -> (2R)-2-aminononane + pyruvate (asymmetric synthesis, conversion: 99%, enantiomeric excess: 99%) [Aspergillus fischeri, Aspergillus terreus, Aspergillus fumigatus]; pentan-2-one + D-alanine -> (2R)-2-aminopentane + pyruvate (asymmetric synthesis, conversion: 1%) [Penicillium chrysogenum]; pentan-2-one + D-alanine -> (2R)-2-aminopentane + pyruvate (asymmetric synthesis, conversion: 30%, enantiomeric excess: 99%) [Fusarium graminearum]; pentan-2-one + D-alanine -> (2R)-2-aminopentane + pyruvate (asymmetric synthesis, conversion: 47%, enantiomeric excess: 99%) [Aspergillus terreus]; pentan-2-one + D-alanine -> (2R)-2-aminopentane + pyruvate (asymmetric synthesis, conversion: 66%, enantiomeric excess: 99%) [Mycolicibacterium vanbaalenii]; pentan-2-one + D-alanine -> (2R)-2-aminopentane + pyruvate (asymmetric synthesis, conversion: 92%, enantiomeric excess: 99%) [Aspergillus oryzae]; pentan-2-one + D-alanine -> (2R)-2-aminopentane + pyruvate (asymmetric synthesis, conversion: 99%, enantiomeric excess: 99%) [Aspergillus fischeri, Aspergillus fumigatus]
Cofactors: pyridoxal 5'-phosphate [Penicillium chrysogenum, Aspergillus fischeri, Aspergillus oryzae, Aspergillus terreus, Aspergillus fumigatus, Fusarium graminearum, Mycolicibacterium vanbaalenii]
pH optimum: 7.5 [Fusarium graminearum]; 7.5 (assay at) [Penicillium chrysogenum, Aspergillus fischeri, Aspergillus oryzae, Aspergillus terreus, Aspergillus fumigatus, Mycolicibacterium vanbaalenii]; 9 (80% activity at pH 9) [Mycolicibacterium vanbaalenii]
pH range: 7.5-8.5 (optimal activity) [Mycolicibacterium vanbaalenii]; 8-9 (optimal activity) [Aspergillus fischeri, Aspergillus oryzae, Aspergillus fumigatus]; 8.5-9 (optimal activity) [Penicillium chrysogenum, Aspergillus terreus]; 8.5-9 (loses 30 to 70% activity at pH 8.5 and pH 9, respectively) [Fusarium graminearum]
Temperature optimum: 30 °C (assay at) [Penicillium chrysogenum, Aspergillus fischeri, Aspergillus oryzae, Aspergillus terreus, Aspergillus fumigatus, Fusarium graminearum, Mycolicibacterium vanbaalenii]
Cloning: expressed in Escherichia coli [Penicillium chrysogenum, Aspergillus fischeri, Aspergillus oryzae, Aspergillus terreus, Aspergillus fumigatus, Fusarium graminearum, Mycolicibacterium vanbaalenii]
Names used: AspFum [Aspergillus fumigatus]; AspOry [Aspergillus oryzae]; AspTer [Aspergillus terreus]; GibZea [Fusarium graminearum]; MycVan [Mycolicibacterium vanbaalenii]; NeoFis [Aspergillus fischeri]; PenChr [Penicillium chrysogenum]